Organism: Homo sapiens

Regulation collected from pathway and interaction resources:
1. ATM (Serine-protein kinase ATM) acts on [this gene product] [SPIKE; PMID 17525332]
2. AR (Androgen receptor) regulates transcription of [this gene product] [HTRIdb; PMID 20610535]
3. Binding partners, no direction known: ADORA1 [HPRD, SPIKE; PMID 12974671, 16713569]; APP [HINT, InnateDB; PMID 21244100, 21832049]; DRD1 [HPRD, SPIKE; PMID 12181426, 16713569]; DRD3 [HPRD, SPIKE; PMID 12181426, 16713569]; FKBP2 [HPRD, Lit-BM-17, SPIKE; PMID 9531554, 16713569]; GRIA1 [HPRD, Lit-BM-17, SPIKE; PMID 11050113, 16713569]; NUMA1 [BioGRID, HINT, HPRD, SPIKE; PMID 12239178, 35271311, 16713569]; SPTAN1 [HPRD, SPIKE; PMID 12044158, 16713569]; YWHAB [HINT, IntAct, SPIKE; PMID 17353931, 36931259, 17145710]; YWHAG [HINT, IntAct, Lit-BM-17, SPIKE; PMID 17353931, 33961781, 36931259, 20936779, 17145710]; YWHAQ [HINT, IntAct, SPIKE; PMID 17353931, 36931259, 17145710]; YWHAZ [SPIKE; PMID 20936779]

Intercellular roles and location: ecm, intracellular, intracellular intercellular related, plasma membrane

Target: EPB41L2
Identifier: O43491
Protein name: Band 4.1-like protein 2